EC 1.14.14.59: dimethylnonatriene synthase

Reaction catalysed:
- (3S,6E)-nerolidol + reduced [NADPH--hemoprotein reductase] + O2 = (3E)-4,8-dimethylnona-1,3,7-triene + but-3-en-2-one + oxidized [NADPH--hemoprotein reductase] + 2 H2O + H(+)
Other names: CYP82G1; CYP92C5; DMNT/TMTT homoterpene synthase
Comments:
- Isolated from the plants Arabidopsis thaliana (thale cress) and Zea mays (maize).
- It forms this C11 homoterpene in response to herbivore attack.
- In vitro the enzyme also converts (6E,10E)-geranyllinalool to (3E,7E)-4,8,12-trimethyltrideca-1,3,7,11-tetraene (see EC 1.14.14.58).
Class: Oxidoreductases (EC 1.-.-.-) > Acting on paired donors, with incorporation or reduction of molecular oxygen. The oxygen incorporated need not be derived from O2 (EC 1.14.-.-) > With reduced flavin or flavoprotein as one donor, and incorporation of one atom of oxygen (EC 1.14.14.-)
Rhea reactions: (3S,6E)-nerolidol + reduced [NADPH--hemoprotein reductase] + O2 = (3E)-4,8-dimethylnona-1,3,7-triene + but-3-en-2-one + oxidized [NADPH--hemoprotein reductase] + 2 H2O + H(+) (RHEA:55424)
Cofactors recorded on its proteins: heme (2)
Pathways recorded on its proteins:
- Secondary metabolite biosynthesis; terpenoid biosynthesis (2)

Swiss-Prot proteins (2 in 2 organisms):
- Arabidopsis thaliana (Mouse-ear cress): CYP82G1 (Q9LSF8)
- Zea mays (Maize): CYP92C5 (A0A1D6HSP4)
